Organism: Homo sapiens

Receptors in cell-cell communication lists:
1. IL9R (Interleukin-9 receptor): listed by Baccin 2019 (via LIANA), CellCall (via LIANA), CellTalkDB, ConnectomeDB2025, Guide to Pharmacology (via LIANA), HPMR (via LIANA), Kirouac 2010 (via LIANA), LRdb, NicheNet v1, NicheNet v2, OmniPath ligrecextra, Pavlicev 2017, Qiao 2014, Ramilowski 2015, connectomeDB2020, iTALK; secreted ligand; literature supported; stimulation; cytokine; PMID 9535918, 11588013, 1376929, 10642536, 23331499, 9261146
2. IL2RG (Cytokine receptor common subunit gamma): listed by Baccin 2019 (via LIANA), CellCall (via LIANA), CellTalkDB, ConnectomeDB2025, Guide to Pharmacology (via LIANA), HPMR (via LIANA), Kirouac 2010 (via LIANA), LRdb, NicheNet v1, NicheNet v2, OmniPath ligrecextra, Pavlicev 2017, Ramilowski 2015, connectomeDB2020, iTALK; secreted ligand; inferred from the human pair; literature supported; stimulation; cytokine; PMID 9535918, 7718508, 11418623
3. IL2RG+IL9R: listed by CellChatDB (via LIANA), CellPhoneDB (via LIANA), Cellinker (via LIANA), ICELLNET (via LIANA), LIANA consensus, OmniPath ligrecextra; PMID 11588013, 9535918, 15546386
4. IL9R+IL2RG: listed by CellChatDB v2, CellPhoneDB v5, ICELLNET v2; IL2 signalling; secreted signaling; KEGG: hsa04060; Signaling by Interleukin; ligand-receptor; Cytokine: type 1; PMID 15546386
5. DLK1 (Protein delta homolog 1): listed by Cellinker (via LIANA)
6. IL2RB (Interleukin-2 receptor subunit beta): listed by ConnectomeDB2025; inferred from the human pair; PMID 11035066

Ligand: IL9
Protein name: Interleukin-9